Text mining of the figure suggests these Homo sapiens genes: NGB, GCLM, NQO1
Text mining of the figure suggests these Mus musculus genes: Ngb, H20, Nfe2l2, Gclm, Nqo1, 106821731

Caption: (A) Schematic model of ROS-activated signaling involved in the rapid modulation of neuroglobin (NGB) levels, its localization, and function on the redox balance outside mitochondria. (B) Schematic model of the impact of E2 intracellular-activated pathway on NGB expression, localization. The NRF-2 pathway describes how NGB affects the E2-dependent activation of the antioxidant NRF-2 system. E2: 17β-estradiol; ERα: estrogen receptor α; PI3K: phosphatidylinositol three kinase ().
Paper: Insight in the Recent Application of Polyphenols From Biomass. Bowen Yan, et al. Front Bioeng Biotechnol. 2021;9:753898. PMC8473751, F3
Pathway figure: Insight in the Recent Application of Polyphenols From Biomass
